Text mining of the figure suggests these Homo sapiens genes: RAB3D, DNAJB1, DST, APEX1

Caption: A proposed model explaining the function of OsASR5 in the regulation of stomatal status and drought stress tolerance. Under drought stress, the expression of OsASR5 was up‐regulated,resulting in up‐regulation of ABA biosynthesis and responsive genes,such as OsNCED4 and OsNCED5,RAB16A and RAB16C, leading to ABA accumulation and increased sensitivity to exogenous ABA. Up‐regulation of OsASR5 also affected the activity of H2O2‐scavenging enzyme, APX, and suppressed DST and its downstream gene, peroxidase 24 precursor, leading to H2O2 accumulation. ABA and H2O2 accumulation promotes stomatal closure, resulting in increased water content and finally enhancing drought tolerance. Furthermore, OsASR5 functioned as molecular chaperone and interacted with HSP40 and 2OG‐Fe (II) oxygenase family protein, may prevent those drought stress‐related proteins from inactivation under drought stress conditions. However, the function of those interacted proteins for drought stress tolerance remains to be elucidated in future studies.
Paper: OsASR5 enhances drought tolerance through a stomatal closure pathway associated with ABA and H2O2 signalling in rice. Jinjie Li, et al. Plant Biotechnol J. 2017 Feb;15(2):183-196. PMC5258865, F10
Pathway figure: A proposed model explaining the function of OsASR5 in the regulation of stomatal status and drought stress tolerance
